ABCG8 (ATP-binding cassette, sub-family G (WHITE), member 8)
Signalling relations curated in SPIKE. Organism: Homo sapiens.

Interacts with: ABCG5 (IP) [PMID 16870176]